Curated chemical-gene interactions, Comparative Toxicogenomics Database (part 2 of 27)
Organism: Mus musculus

- [Choline deficiency co-treated with Folic Acid deficiency co-treated with the compound deficiency] results in decreased expression of AHCY mRNA (PMID 29127188)
- [the compound deficiency co-treated with Choline deficiency co-treated with Folic Acid deficiency] results in decreased expression of AHCY mRNA (PMID 20938992)
- [the compound deficiency co-treated with Choline deficiency co-treated with Folic Acid deficiency] results in increased methylation of AHCY gene (PMID 20938992)
- [the compound deficiency co-treated with Choline deficiency co-treated with Folic Acid deficiency] results in increased expression of AHNAK mRNA (PMID 20938992)
- [the compound deficiency co-treated with Choline deficiency co-treated with Folic Acid deficiency] results in decreased methylation of AHRR gene (PMID 20938992)
- [the compound deficiency co-treated with Choline deficiency co-treated with Folic Acid deficiency] results in increased methylation of AHSA1 gene (PMID 20938992)
- [the compound deficiency co-treated with Choline deficiency co-treated with Folic Acid deficiency] results in increased expression of AIG1 mRNA (PMID 20938992)
- [the compound deficiency co-treated with Choline deficiency co-treated with Folic Acid deficiency] results in increased expression of AJUBA mRNA (PMID 20938992)
- [the compound deficiency co-treated with Choline deficiency co-treated with Folic Acid deficiency] results in increased expression of AK1 mRNA (PMID 20938992)
- [the compound deficiency co-treated with Choline deficiency co-treated with Folic Acid deficiency] results in increased methylation of AK2 gene (PMID 20938992)
- [the compound deficiency co-treated with Choline deficiency co-treated with Folic Acid deficiency] results in decreased expression of AK4 mRNA (PMID 20938992)
- [the compound deficiency co-treated with Choline deficiency co-treated with Folic Acid deficiency] results in increased expression of AK7 mRNA (PMID 20938992)
- [the compound deficiency co-treated with Choline deficiency co-treated with Folic Acid deficiency] results in decreased expression of AKAP1 mRNA (PMID 20938992)
- [the compound deficiency co-treated with Choline deficiency co-treated with Folic Acid deficiency] results in decreased methylation of AKAP5 gene (PMID 20938992)
- [the compound deficiency co-treated with Choline deficiency co-treated with Folic Acid deficiency] results in decreased methylation of AKNA gene (PMID 20938992)
- [the compound deficiency co-treated with Choline deficiency co-treated with Folic Acid deficiency] results in increased expression of AKR1B1 mRNA (PMID 20938992)
- [the compound co-treated with Choline co-treated with Folic Acid co-treated with Betaine co-treated with Vitamin B 12 co-treated with Zinc co-treated with Phenobarbital] results in increased expression of AKR1B7 mRNA (PMID 33549593)
- [the compound deficiency co-treated with Choline deficiency co-treated with Folic Acid deficiency] results in increased expression of AKR1B7 mRNA (PMID 20938992)
- [the compound deficiency co-treated with Choline deficiency co-treated with Folic Acid deficiency] results in increased expression of AKR1B8 mRNA (PMID 20938992)
- [Choline deficiency co-treated with Folic Acid deficiency co-treated with the compound deficiency] results in increased expression of AKR1C18 mRNA (PMID 29127188)
- [the compound deficiency co-treated with Choline deficiency co-treated with Folic Acid deficiency] results in increased expression of AKR1C18 mRNA (PMID 20938992)
- the compound inhibits the reaction [Gefitinib promotes the reaction [Urethane results in increased phosphorylation of AKT1 protein]] (PMID 38521369)
- [the compound deficiency co-treated with Choline deficiency co-treated with Folic Acid deficiency] results in increased methylation of AKTIP gene (PMID 20938992)
- [the compound deficiency co-treated with Choline deficiency co-treated with Folic Acid deficiency] results in increased expression of ALDH18A1 mRNA (PMID 20938992)
- [the compound deficiency co-treated with Choline deficiency co-treated with Folic Acid deficiency] results in increased expression of ALDH1A3 mRNA (PMID 20938992)
- [the compound deficiency co-treated with Choline deficiency co-treated with Folic Acid deficiency] results in increased expression of ALDH1L2 mRNA (PMID 20938992)
- [Betaine co-treated with Choline co-treated with Folic Acid co-treated with the compound co-treated with Vitamin B 12 co-treated with Zinc Sulfate co-treated with Ethanol] results in increased expression of ALDH2 protein (PMID 20118189)
- [the compound deficiency co-treated with Choline deficiency co-treated with Folic Acid deficiency] results in decreased expression of ALDH2 mRNA (PMID 20938992)
- [the compound deficiency co-treated with Choline deficiency co-treated with Folic Acid deficiency] results in increased expression of ALDH3B1 mRNA (PMID 20938992)
- [the compound deficiency co-treated with Choline deficiency co-treated with Folic Acid deficiency] results in increased expression of ALDH3B2 mRNA (PMID 20938992)
- [the compound deficiency co-treated with Choline deficiency co-treated with Folic Acid deficiency] results in decreased expression of ALDH4A1 mRNA (PMID 20938992)
- [the compound deficiency co-treated with Choline deficiency co-treated with Folic Acid deficiency] results in increased methylation of ALDH7A1 gene (PMID 20938992)
- [the compound deficiency co-treated with Choline deficiency co-treated with Folic Acid deficiency] results in increased methylation of ALDH9A1 gene (PMID 20938992)
- [the compound deficiency co-treated with Choline deficiency co-treated with Folic Acid deficiency] results in increased methylation of ALK gene (PMID 20938992)
- [the compound deficiency co-treated with Choline deficiency co-treated with Folic Acid deficiency] results in increased expression of ALOX5 mRNA (PMID 20938992)
- [Choline deficiency co-treated with Folic Acid deficiency co-treated with the compound deficiency] results in increased expression of ALOX5AP mRNA (PMID 29127188)
- [the compound deficiency co-treated with Choline deficiency co-treated with Folic Acid deficiency] results in increased expression of ALOX5AP mRNA (PMID 20938992)
- [the compound deficiency co-treated with Choline deficiency co-treated with Folic Acid deficiency] results in increased methylation of ALX3 gene (PMID 20938992)
- [the compound deficiency co-treated with Choline deficiency co-treated with Folic Acid deficiency] results in increased methylation of AMN gene (PMID 20938992)
- [the compound deficiency co-treated with Choline deficiency co-treated with Folic Acid deficiency] results in increased methylation of AMOTL1 gene (PMID 20938992)
- [the compound deficiency co-treated with Choline deficiency co-treated with Folic Acid deficiency] results in increased methylation of ANAPC5 gene (PMID 20938992)
- alisol B 23-acetate inhibits the reaction [[the compound deficiency co-treated with Choline deficiency] results in increased expression of ANGPTL3 mRNA] (PMID 27773935)
- Chenodeoxycholic Acid inhibits the reaction [[the compound deficiency co-treated with Choline deficiency] results in increased expression of ANGPTL3 mRNA] (PMID 27773935)
- [the compound deficiency co-treated with Choline deficiency] results in increased expression of ANGPTL3 mRNA (PMID 27773935)
- [the compound deficiency co-treated with Choline deficiency co-treated with Folic Acid deficiency] results in increased methylation of ANGPTL6 gene (PMID 20938992)
- [the compound deficiency co-treated with Choline deficiency co-treated with Folic Acid deficiency] results in increased expression of ANK2 mRNA (PMID 20938992)
- [the compound deficiency co-treated with Choline deficiency co-treated with Folic Acid deficiency] results in decreased methylation of ANKHD1 gene (PMID 20938992)
- [the compound deficiency co-treated with Choline deficiency co-treated with Folic Acid deficiency] results in increased expression of ANKLE1 mRNA (PMID 20938992)
- [the compound deficiency co-treated with Choline deficiency co-treated with Folic Acid deficiency] results in increased expression of ANKRD1 mRNA (PMID 20938992)
- [the compound deficiency co-treated with Choline deficiency co-treated with Folic Acid deficiency] results in decreased methylation of ANKRD12 gene (PMID 20938992)
- [the compound deficiency co-treated with Choline deficiency co-treated with Folic Acid deficiency] results in increased expression of ANKRD13B mRNA (PMID 20938992)
- [the compound deficiency co-treated with Choline deficiency co-treated with Folic Acid deficiency] results in decreased methylation of ANKRD16 gene (PMID 20938992)
- [the compound deficiency co-treated with Choline deficiency co-treated with Folic Acid deficiency] results in increased expression of ANKRD27 mRNA (PMID 20938992)
- [the compound deficiency co-treated with Choline deficiency co-treated with Folic Acid deficiency] results in increased methylation of ANKRD27 gene (PMID 20938992)
- [the compound deficiency co-treated with Choline deficiency co-treated with Folic Acid deficiency] results in increased methylation of ANKRD34A gene (PMID 20938992)
- [the compound deficiency co-treated with Choline deficiency co-treated with Folic Acid deficiency] results in decreased methylation of ANKRD34B gene (PMID 20938992)
- [the compound deficiency co-treated with Choline deficiency co-treated with Folic Acid deficiency] results in decreased methylation of ANKRD53 gene (PMID 20938992)
- [the compound deficiency co-treated with Choline deficiency co-treated with Folic Acid deficiency] results in increased methylation of ANKS3 gene (PMID 20938992)
- [the compound deficiency co-treated with Choline deficiency co-treated with Folic Acid deficiency] results in decreased expression of ANKS4B mRNA (PMID 20938992)
- [the compound deficiency co-treated with Choline deficiency co-treated with Folic Acid deficiency] results in increased expression of ANKS6 mRNA (PMID 20938992)
- [the compound deficiency co-treated with Choline deficiency co-treated with Folic Acid deficiency] results in decreased methylation of ANO1 gene (PMID 20938992)
- [the compound deficiency co-treated with Choline deficiency co-treated with Folic Acid deficiency] results in increased expression of ANO1 mRNA (PMID 20938992)
- [the compound deficiency co-treated with Choline deficiency co-treated with Folic Acid deficiency] results in increased expression of ANO10 mRNA (PMID 20938992)
- [the compound deficiency co-treated with Choline deficiency co-treated with Folic Acid deficiency] results in increased expression of ANO2 mRNA (PMID 20938992)
- [the compound deficiency co-treated with Choline deficiency co-treated with Folic Acid deficiency] results in increased expression of ANO6 mRNA (PMID 20938992)
- [the compound deficiency co-treated with Choline deficiency co-treated with Folic Acid deficiency] results in increased methylation of ANO7 gene (PMID 20938992)
- [the compound deficiency co-treated with Choline deficiency co-treated with Folic Acid deficiency] results in decreased methylation of ANP32B gene (PMID 20938992)
- [the compound deficiency co-treated with Choline deficiency co-treated with Folic Acid deficiency] results in increased expression of ANTXR1 mRNA (PMID 20938992)
- [the compound deficiency co-treated with Choline deficiency co-treated with Folic Acid deficiency] results in decreased methylation of ANTXR2 gene (PMID 20938992)
- [the compound deficiency co-treated with Choline deficiency co-treated with Folic Acid deficiency] results in increased expression of ANXA1 mRNA (PMID 20938992)
- [the compound deficiency co-treated with Choline deficiency co-treated with Folic Acid deficiency] results in decreased methylation of ANXA11 gene (PMID 20938992)
- [the compound deficiency co-treated with Choline deficiency co-treated with Folic Acid deficiency] results in increased expression of ANXA13 mRNA (PMID 20938992)
- [the compound deficiency co-treated with Choline deficiency co-treated with Folic Acid deficiency] results in increased expression of ANXA2 mRNA (PMID 20938992)
- [the compound deficiency co-treated with Choline deficiency co-treated with Folic Acid deficiency] results in increased expression of ANXA3 mRNA (PMID 20938992)
- [the compound deficiency co-treated with Choline deficiency co-treated with Folic Acid deficiency] results in increased expression of ANXA5 mRNA (PMID 20938992)
- [the compound deficiency co-treated with Choline deficiency co-treated with Folic Acid deficiency] results in increased expression of AOAH mRNA (PMID 20938992)
- [the compound deficiency co-treated with Choline deficiency co-treated with Folic Acid deficiency] results in increased expression of AOC1 mRNA (PMID 20938992)
- [the compound deficiency co-treated with Choline deficiency co-treated with Folic Acid deficiency] results in increased methylation of AP1G1 gene (PMID 20938992)
- [the compound deficiency co-treated with Choline deficiency co-treated with Folic Acid deficiency] results in increased expression of AP1M2 mRNA (PMID 20938992)
- [the compound deficiency co-treated with Choline deficiency co-treated with Folic Acid deficiency] results in increased methylation of AP1M2 gene (PMID 20938992)
- [the compound deficiency co-treated with Choline deficiency co-treated with Folic Acid deficiency] results in increased expression of AP1S2 mRNA (PMID 20938992)
- [the compound deficiency co-treated with Choline deficiency co-treated with Folic Acid deficiency] results in decreased methylation of and results in increased expression of AP1S3 (PMID 20938992)
- [the compound deficiency co-treated with Choline deficiency co-treated with Folic Acid deficiency] results in decreased methylation of AP1S3 gene (PMID 20938992)
- [the compound deficiency co-treated with Choline deficiency co-treated with Folic Acid deficiency] results in increased expression of AP1S3 mRNA (PMID 20938992)
- [the compound deficiency co-treated with Choline deficiency co-treated with Folic Acid deficiency] results in decreased methylation of AP3B1 gene (PMID 20938992)
- [the compound deficiency co-treated with Choline deficiency co-treated with Folic Acid deficiency] results in decreased methylation of and results in increased expression of AP3M2 (PMID 20938992)
- [the compound deficiency co-treated with Choline deficiency co-treated with Folic Acid deficiency] results in decreased methylation of AP3M2 gene (PMID 20938992)
- [the compound deficiency co-treated with Choline deficiency co-treated with Folic Acid deficiency] results in increased expression of AP3M2 mRNA (PMID 20938992)
- [the compound deficiency co-treated with Choline deficiency co-treated with Folic Acid deficiency] results in decreased methylation of AP4E1 gene (PMID 20938992)
- [the compound deficiency co-treated with Choline deficiency co-treated with Folic Acid deficiency] results in increased expression of APAF1 mRNA (PMID 20938992)
- [the compound deficiency co-treated with Choline deficiency co-treated with Folic Acid deficiency] results in increased methylation of APAF1 gene (PMID 20938992)
- [the compound deficiency co-treated with Choline deficiency co-treated with Folic Acid deficiency] results in increased expression of APBB1IP mRNA (PMID 20938992)
- [the compound deficiency co-treated with Choline deficiency co-treated with Folic Acid deficiency] results in increased expression of APCDD1 mRNA (PMID 20938992)
- [the compound deficiency co-treated with Choline deficiency co-treated with Folic Acid deficiency] results in increased expression of APCS mRNA (PMID 20938992)
- [the compound deficiency co-treated with Choline deficiency] results in increased expression of APEX1 mRNA (PMID 25690533)
- [the compound deficiency co-treated with Choline deficiency] results in increased expression of APEX1 protein (PMID 25690533)
- [the compound deficiency co-treated with Choline deficiency co-treated with Folic Acid deficiency] results in decreased expression of APH1A mRNA (PMID 20938992)
- [the compound deficiency co-treated with Choline deficiency co-treated with Folic Acid deficiency] results in decreased methylation of and results in increased expression of APH1B (PMID 20938992)
- [the compound deficiency co-treated with Choline deficiency co-treated with Folic Acid deficiency] results in increased expression of APH1B mRNA (PMID 20938992)
- [the compound deficiency co-treated with Choline deficiency co-treated with Folic Acid deficiency] results in increased methylation of APH1B gene (PMID 20938992)
- [the compound deficiency co-treated with Choline deficiency co-treated with Folic Acid deficiency] results in increased expression of APOA4 mRNA (PMID 20938992)
- [3,4,5,3',4'-pentachlorobiphenyl co-treated with the compound deficiency co-treated with Choline deficiency] results in decreased expression of APOB mRNA (PMID 28973532)
- [Choline deficiency co-treated with the compound deficiency] results in increased expression of APOB mRNA (PMID 25178843)
- chrysin inhibits the reaction [[the compound deficiency co-treated with Choline deficiency] results in decreased expression of APOB mRNA] (PMID 32220030)
- chrysin inhibits the reaction [[the compound deficiency co-treated with Choline deficiency] results in decreased expression of APOB protein] (PMID 32220030)
- [the compound deficiency co-treated with Choline deficiency] results in decreased expression of APOB mRNA (PMID 28973532, 32220030)
- [the compound deficiency co-treated with Choline deficiency] results in decreased expression of APOB protein (PMID 32220030)
- [the compound deficiency co-treated with Choline deficiency co-treated with Folic Acid deficiency] results in increased expression of APOBR mRNA (PMID 20938992)
- alisol B 23-acetate inhibits the reaction [[the compound deficiency co-treated with Choline deficiency] results in decreased expression of APOC2 mRNA] (PMID 27773935)
- Chenodeoxycholic Acid inhibits the reaction [[the compound deficiency co-treated with Choline deficiency] results in decreased expression of APOC2 mRNA] (PMID 27773935)
- [the compound deficiency co-treated with Choline deficiency] results in decreased expression of APOC2 mRNA (PMID 27773935)
- alisol A 24-acetate inhibits the reaction [[the compound deficiency co-treated with Choline deficiency] results in increased expression of APOC3 mRNA] (PMID 27773935)
- Chenodeoxycholic Acid inhibits the reaction [[the compound deficiency co-treated with Choline deficiency] results in increased expression of APOC3 mRNA] (PMID 27773935)
- [the compound deficiency co-treated with Choline deficiency] results in increased expression of APOC3 mRNA (PMID 27773935)
- [APP protein mutant form co-treated with PSEN1 protein mutant form] results in decreased abundance of the compound (PMID 39172838)
- [the compound deficiency co-treated with Choline deficiency co-treated with Folic Acid deficiency] results in increased expression of APP mRNA (PMID 20938992)
- PF-06840003 inhibits the reaction [[APP protein mutant form co-treated with PSEN1 protein mutant form] results in decreased abundance of the compound] (PMID 39172838)
- [the compound deficiency co-treated with Choline deficiency co-treated with Folic Acid deficiency] results in decreased methylation of APPL2 gene (PMID 20938992)
- [the compound deficiency co-treated with Choline deficiency co-treated with Folic Acid deficiency] results in increased expression of AQP3 mRNA (PMID 20938992)
- [the compound deficiency co-treated with Choline deficiency co-treated with Folic Acid deficiency] results in increased expression of AQP4 mRNA (PMID 20938992)
- [the compound deficiency co-treated with Choline deficiency co-treated with Folic Acid deficiency] results in increased expression of AQP5 mRNA (PMID 20938992)
- [the compound deficiency co-treated with Choline deficiency co-treated with Folic Acid deficiency] results in increased expression of AQP7 mRNA (PMID 20938992)
- [the compound deficiency co-treated with Choline deficiency co-treated with Folic Acid deficiency] results in decreased expression of AQP9 mRNA (PMID 20938992)
- [the compound deficiency co-treated with Choline deficiency co-treated with Folic Acid deficiency] results in decreased expression of AR mRNA (PMID 20938992)
- [the compound deficiency co-treated with Choline deficiency co-treated with Folic Acid deficiency] results in increased methylation of ARC gene (PMID 20938992)
- [the compound deficiency co-treated with Choline deficiency co-treated with Folic Acid deficiency] results in increased expression of AREG mRNA (PMID 20938992)
- [the compound deficiency co-treated with Choline deficiency] results in increased expression of AREG mRNA (PMID 22915297)
- Quercetin inhibits the reaction [[the compound deficiency co-treated with Choline deficiency] results in increased expression of AREG mRNA] (PMID 22915297)
- [the compound deficiency co-treated with Choline deficiency co-treated with Folic Acid deficiency] results in decreased methylation of ARF1 gene (PMID 20938992)
- [the compound deficiency co-treated with Choline deficiency co-treated with Dietary Fats] affects the expression of ARG1 mRNA (PMID 31678261)
- [mifobate co-treated with the compound deficiency co-treated with Choline deficiency co-treated with Dietary Fats] affects the expression of ARG1 mRNA (PMID 31678261)
- Rosiglitazone affects the reaction [[the compound deficiency co-treated with Choline deficiency co-treated with Dietary Fats] affects the expression of ARG1 mRNA] (PMID 31678261)
- [the compound deficiency co-treated with Choline deficiency co-treated with Folic Acid deficiency] results in increased expression of ARHGAP10 mRNA (PMID 20938992)
- [the compound deficiency co-treated with Choline deficiency co-treated with Folic Acid deficiency] results in increased expression of ARHGAP15 mRNA (PMID 20938992)
- [the compound deficiency co-treated with Choline deficiency co-treated with Folic Acid deficiency] results in increased expression of ARHGAP22 mRNA (PMID 20938992)
- [the compound deficiency co-treated with Choline deficiency co-treated with Folic Acid deficiency] results in increased expression of ARHGAP25 mRNA (PMID 20938992)
- [the compound deficiency co-treated with Choline deficiency co-treated with Folic Acid deficiency] results in decreased expression of ARHGAP26 mRNA (PMID 20938992)
- [the compound deficiency co-treated with Choline deficiency co-treated with Folic Acid deficiency] results in increased expression of ARHGAP30 mRNA (PMID 20938992)
- [the compound deficiency co-treated with Choline deficiency co-treated with Folic Acid deficiency] results in decreased methylation of ARHGAP31 gene (PMID 20938992)
- [the compound deficiency co-treated with Choline deficiency co-treated with Folic Acid deficiency] results in increased expression of ARHGAP9 mRNA (PMID 20938992)
- [the compound deficiency co-treated with Choline deficiency co-treated with Folic Acid deficiency] results in increased expression of ARHGDIA mRNA (PMID 20938992)
- [the compound deficiency co-treated with Choline deficiency co-treated with Folic Acid deficiency] results in increased expression of ARHGEF2 mRNA (PMID 20938992)
- [the compound deficiency co-treated with Choline deficiency co-treated with Folic Acid deficiency] results in increased expression of ARHGEF6 mRNA (PMID 20938992)
- [the compound deficiency co-treated with Choline deficiency co-treated with Folic Acid deficiency] results in increased expression of ARHGEF7 mRNA (PMID 20938992)
- [the compound deficiency co-treated with Choline deficiency co-treated with Folic Acid deficiency] results in decreased methylation of ARID1A gene (PMID 20938992)
- [the compound deficiency co-treated with Choline deficiency co-treated with Folic Acid deficiency] results in increased methylation of and results in decreased expression of ARID1B (PMID 20938992)
- [the compound deficiency co-treated with Choline deficiency co-treated with Folic Acid deficiency] results in increased methylation of ARID1B gene (PMID 20938992)
- [the compound deficiency co-treated with Choline deficiency co-treated with Folic Acid deficiency] results in decreased methylation of and results in increased expression of ARID3A (PMID 20938992)
- [the compound deficiency co-treated with Choline deficiency co-treated with Folic Acid deficiency] results in decreased methylation of ARID3A gene (PMID 20938992)
- [the compound deficiency co-treated with Choline deficiency co-treated with Folic Acid deficiency] results in increased expression of ARID3A mRNA (PMID 20938992)
- [the compound deficiency co-treated with Choline deficiency co-treated with Folic Acid deficiency] results in decreased methylation of ARID4A gene (PMID 20938992)
- [the compound deficiency co-treated with Choline deficiency co-treated with Folic Acid deficiency] results in decreased methylation of ARL10 gene (PMID 20938992)
- [the compound deficiency co-treated with Choline deficiency co-treated with Folic Acid deficiency] results in increased expression of ARL11 mRNA (PMID 20938992)
- [the compound deficiency co-treated with Choline deficiency co-treated with Folic Acid deficiency] results in decreased methylation of ARL2 gene (PMID 20938992)
- [the compound deficiency co-treated with Choline deficiency co-treated with Folic Acid deficiency] results in decreased methylation of ARL4A gene (PMID 20938992)
- [the compound deficiency co-treated with Choline deficiency co-treated with Folic Acid deficiency] results in increased expression of ARL4C mRNA (PMID 20938992)
- [the compound deficiency co-treated with Choline deficiency co-treated with Folic Acid deficiency] results in increased expression of ARL5C mRNA (PMID 20938992)
- [the compound deficiency co-treated with Choline deficiency co-treated with Folic Acid deficiency] results in decreased methylation of ARL6IP4 gene (PMID 20938992)
- [the compound deficiency co-treated with Choline deficiency co-treated with Folic Acid deficiency] results in decreased methylation of ARL8A gene (PMID 20938992)
- [the compound deficiency co-treated with Choline deficiency co-treated with Folic Acid deficiency] results in increased methylation of ARMC1 gene (PMID 20938992)
- [the compound deficiency co-treated with Choline deficiency co-treated with Folic Acid deficiency] results in increased expression of ARMCX3 mRNA (PMID 20938992)
- [the compound deficiency co-treated with Choline deficiency co-treated with Folic Acid deficiency] results in decreased methylation of and results in increased expression of ARMCX5 (PMID 20938992)
- [the compound deficiency co-treated with Choline deficiency co-treated with Folic Acid deficiency] results in decreased methylation of ARMCX5 gene (PMID 20938992)
- [the compound deficiency co-treated with Choline deficiency co-treated with Folic Acid deficiency] results in increased expression of ARMCX5 mRNA (PMID 20938992)
- [the compound deficiency co-treated with Choline deficiency co-treated with Folic Acid deficiency] results in decreased methylation of ARNT2 gene (PMID 20938992)
- [the compound deficiency co-treated with Choline deficiency co-treated with Folic Acid deficiency] results in decreased methylation of ARPC5L gene (PMID 20938992)
- [the compound deficiency co-treated with Choline deficiency co-treated with Folic Acid deficiency] results in decreased expression of ARRDC2 mRNA (PMID 20938992)
- [the compound deficiency co-treated with Choline deficiency co-treated with Folic Acid deficiency] results in increased expression of ARSG mRNA (PMID 20938992)
- [the compound deficiency co-treated with Choline deficiency co-treated with Folic Acid deficiency] results in increased expression of ART4 mRNA (PMID 20938992)
- [the compound deficiency co-treated with Choline deficiency co-treated with Folic Acid deficiency] results in decreased methylation of ARVCF gene (PMID 20938992)
- [the compound deficiency co-treated with Choline deficiency co-treated with Folic Acid deficiency] results in decreased expression of ASAH2 mRNA (PMID 20938992)
- [the compound deficiency co-treated with Choline deficiency co-treated with Folic Acid deficiency] results in increased expression of ASB11 mRNA (PMID 20938992)
- [the compound deficiency co-treated with Choline deficiency co-treated with Folic Acid deficiency] results in decreased expression of ASB13 mRNA (PMID 20938992)
- [the compound deficiency co-treated with Choline deficiency co-treated with Folic Acid deficiency] results in increased methylation of ASB18 gene (PMID 20938992)
- [the compound deficiency co-treated with Choline deficiency co-treated with Folic Acid deficiency] results in increased expression of ASB4 mRNA (PMID 20938992)
- [the compound deficiency co-treated with Choline deficiency co-treated with Folic Acid deficiency] results in decreased methylation of and results in increased expression of ASF1B (PMID 20938992)
- [the compound deficiency co-treated with Choline deficiency co-treated with Folic Acid deficiency] results in decreased methylation of ASF1B gene (PMID 20938992)
- [the compound deficiency co-treated with Choline deficiency co-treated with Folic Acid deficiency] results in increased expression of ASF1B mRNA (PMID 20938992)

Compound: Methionine (MeSH D008715)
